Pathway figure: Metabolic remodeling in the brain and liver following STF
Paper: A metabolome atlas of mouse brain on the global metabolic signature dynamics following short-term fasting. Yaping Shao, et al. Signal Transduct Target Ther. 2023;8(NA):334. PMC10484938, F7
Possible Homo sapiens genes, matched automatically to the figure's text: BHMT, MTR, HNMT, GPT2, RIMKLB, RIMKLA, FOLH1, ASS1, CIT, ASL

Caption: Metabolic remodeling in the brain and liver following STF. STF induced a global remodeling of lipid and amino acid metabolism, especially with respect to BCAA, ArAA, neurotransmitter, methionine and the citrulline–NO cycle for the adaptive responses of the brain under limited nutrition conditions. In contrast to the brain, STF induced significant remodeling of energy metabolism in the liver. Enhanced FA oxidation and declined glycolysis and TCA cycle, were found in liver in the fasted state. The metabolites and genes were linked to pathways using the Kyoto Encyclopedia of Genes and Genomes (KEGG) database (https://www.kegg.jp/kegg/pathway.html)
